One subsystem of Pseudomonas aeruginosa PA14 (BioModels MODEL2205090001), a genome-scale metabolic model of Pseudomonas aeruginosa UCBPP-PA14: 27 reactions and 32 genes.
The model assigns no subsystems; reactions are grouped by the KEGG pathway of their KEGG reaction, so a group may be only a fragment of its pathway.

reaction | equation | compartment | EC | gene rule | PMID
Ferrochelatase | Fe2+ + Protoporphyrin => 2 H+ + Protoheme | cytosol | 4.99.1.1 | PA14_61580 | -
Heme O synthase | Farnesyl diphosphate + H2O + Protoheme => Heme O + Diphosphate | cytosol | 2.5.1.- | PA14_47150 or PA14_01380 | -
Ferroxidase | 4 Fe2+ + 4 H+ + O2 => 4 Fe3+ + 2 H2O | periplasm | 1.16.3.1 | PA14_18670 | -
Precorrin-3B C17-methyltransferase | Precorrin 3B + S-Adenosyl-L-methionine => S-Adenosyl-L-homocysteine + 3 H+ + Precorrin 4 | cytosol | 2.1.1.131, 3.7.1.12 | PA14_26530 | -
Precorrin-4 C11-methyltransferase | Precorrin 4 + S-Adenosyl-L-methionine => S-Adenosyl-L-homocysteine + H+ + Precorrin 5 | cytosol | 2.1.1.133, 2.1.1.271 | PA14_25920 | -
Precorrin 5 <=> Precorrin 6X | Precorrin 5 + S-Adenosyl-L-methionine + H2O => Acetate + S-Adenosyl-L-homocysteine + H+ + Precorrin 6A | cytosol | 2.1.1.152 | - | -
Precorrin-6A reductase | Precorrin 6A + H+ + NADPH => NADP+ + Precorrin 6B | cytosol | 1.3.1.54, 1.3.1.106 | PA14_26460 | -
Precorrin-6Y C5,15-methyltransferase (decarboxylating) | Precorrin 6B + 2 S-Adenosyl-L-methionine => 2 S-Adenosyl-L-homocysteine + CO2 + 2 H+ + Precorrin 8 | cytosol | 2.1.1.132 | PA14_26480 | -
Precorrin-8X methylmutase | Precorrin 8 + H+ => Hydrogenobyrinate | cytosol | 5.4.99.61, 5.4.99.60 | PA14_26500 | -
Cobaltochelatase | ATP + Co2+ + H2O + Hydrogenobyrinate a,c diamide => Cob(II)yrinate a,c diamide + ADP + 2 H+ + Phosphate | cytosol | 6.6.1.2 | PA14_25970 or PA14_39640 | -
Adenosylcobinamide-phosphate synthase | Adenosylcobyric acid + 1-Aminopropan-2-ol + ATP => Adenosyl cobinamide + ADP + H+ + Phosphate | cytosol | 6.3.1.10 | PA14_47720 and PA14_47730 | -
Nicotinate-nucleotide dimethylbenzimidazole phosphoribosyltransferase | 5,6-Dimethylbenzimidazole + Nicotinate D-ribonucleotide => N1-(5-Phospho-alpha-D-ribosyl)-5,6-dimethylbenzimidazole + H+ + Nicotinate | cytosol | 2.4.2.21 | PA14_47670 | -
Alpha-ribazole 5-phosphate phosphatase | N1-(5-Phospho-alpha-D-ribosyl)-5,6-dimethylbenzimidazole + H2O => N1-(alpha-D-ribosyl)-5,6-dimethylbenzimidazole + Phosphate | cytosol | 3.1.3.73 | PA14_47660 | -
Adenosylcobalamin 5'-phosphate synthase | Adenosine-GDP-cobinamide + N1-(alpha-D-ribosyl)-5,6-dimethylbenzimidazole => Adenosylcobalamin + GMP + H+ | cytosol | 2.7.8.26 | PA14_47650 | -
Coproporphyrinogen oxidase (O2 required) | Coproporphyrinogen III + 2 H+ + O2 => 2 CO2 + 2 H2O + Protoporphyrinogen IX | cytosol | 1.3.3.3 | PA14_00280 | -
Oxygen Independent coproporphyrinogen-III oxidase | 2 S-Adenosyl-L-methionine + Coproporphyrinogen III => 2 CO2 + 2 5'-Deoxyadenosine + 2 L-Methionine + Protoporphyrinogen IX | cytosol | 1.3.99.22, 1.3.98.3 | PA14_44470 | -
Glutamate-1-semialdehyde aminotransferase | L-Glutamate 1-semialdehyde <=> 5-Amino-4-oxopentanoate | cytosol | 5.4.3.8 | PA14_11030 or PA14_12390 or PA14_72870 | -
Porphobilinogen synthase | 2 5-Amino-4-oxopentanoate => H+ + 2 H2O + Porphobilinogen | cytosol | 4.2.1.24 | PA14_69240 | -
Hydroxymethylbilane synthase | H2O + 4 Porphobilinogen => Hydroxymethylbilane + 4 Ammonium | cytosol | 4.3.1.8, 2.5.1.61 | PA14_69450 | -
Uroporphyrinogen-III synthase | Hydroxymethylbilane => H2O + Uroporphyrinogen III | cytosol | 4.2.1.75 | PA14_69440 | -
Uroporphyrinogen methyltransferase | 2 S-Adenosyl-L-methionine + Uroporphyrinogen III => 2 S-Adenosyl-L-homocysteine + Dihydrosirohydrochlorin + H+ | cytosol | 2.1.1.107, 1.3.1.76, 4.99.1.4 | PA14_06660 or PA14_30340 or PA14_41563 or PA14_69430 | -
Sirohydrochlorin dehydrogenase (NAD) | Dihydrosirohydrochlorin + NAD+ => H+ + NADH + Sirohydrochlorin | cytosol | 1.3.1.76, 2.1.1.107, 4.99.1.4 | PA14_30340 | -
Sirohydrochlorin ferrochelatase | Fe2+ + Sirohydrochlorin => 3 H+ + Siroheme | cytosol | 4.99.1.4, 1.3.1.76, 2.1.1.107 | PA14_30340 | -
Precorrin-2 C20-methyltransferase | S-Adenosyl-L-methionine + Dihydrosirohydrochlorin => S-Adenosyl-L-homocysteine + H+ + Precorrin 3 A | cytosol | 2.1.1.130, 2.1.1.151 | PA14_26510 | -
Uroporphyrinogen decarboxylase (uroporphyrinogen III) | 4 H+ + Uroporphyrinogen III => 4 CO2 + Coproporphyrinogen III | cytosol | 4.1.1.37 | PA14_66550 | -
Glutamyl-tRNA reductase | L-Glutamyl-tRNA(Glu) + H+ + NADPH => L-Glutamate 1-semialdehyde + NADP+ + TRNA (Glu) | cytosol | 1.2.1.70 | PA14_61710 | -
Glutamyl-tRNA synthetase | ATP + L-Glutamate + TRNA (Glu) => AMP + L-Glutamyl-tRNA(Glu) + Diphosphate | cytosol | 6.1.1.24, 6.1.1.-, 6.1.1.17 | PA14_23560 | -

Subsystem: Porphyrin and chlorophyll metabolism